MNXR153698: glycero-3-phosphoethanolamine transport via diffusion (extracellular to periplasm)

Reaction: sn-glycero-3-phosphoethanolamine (MNXM734941) [side 1] = sn-glycero-3-phosphoethanolamine (MNXM734941) [side 2]
Mass and charge balanced. Transport between compartments.

The same reaction in each source database:
- ModelSEED rxn08560 (glycero-3-phosphoethanolamine transport via diffusion (extracellular to periplasm); G3PEtex; glycero-3-phosphoethanolamine transport via diffusion): Glycerophosphoethanolamine [inside] = Glycerophosphoethanolamine [outside]
